# References for The Interleukin Receptor (ILR) Family (TC 8.A.152)

Araya-Secchi, R., K. Bugge, P. Seiffert, A. Petry, G.W. Haxholm, K. Lindorff-Larsen, S.F. Pedersen, L. Arleth, and B.B. Kragelund. (2023). The prolactin receptor scaffolds Janus kinase 2 via co-structure formation with phosphoinositide-4,5-bisphosphate. Elife 12:.
Dutta, A.K., K. Boggs, A.K. Khimji, Y. Getachew, Y. Wang, C. Kresge, D.C. Rockey, and A.P. Feranchak. (2020). Signaling through the interleukin-4 and interleukin-13 receptor complexes regulates cholangiocyte TMEM16A expression and biliary secretion. Am. J. Physiol. Gastrointest Liver Physiol 318: G763-G771.
Dutta, P. and K. Ray. (2022). Ciliary membrane, localised lipid modification and cilia function. J Cell Physiol 237: 2613-2631.
Gesbert, F., M. Delespine-Carmagnat, and J. Bertoglio. (1998). Recent advances in the understanding of interleukin-2 signal transduction. J Clin Immunol 18: 307-320.
Keegan, A.D., K. Nelms, M. White, L.M. Wang, J.H. Pierce, and W.E. Paul. (1994). An IL-4 receptor region containing an insulin receptor motif is important for IL-4-mediated IRS-1 phosphorylation and cell growth. Cell 76: 811-820.
Nagy, &.#.2.0.1.;., G. Mocsár, V. Sebestyén, J. Volkó, F. Papp, K. Tóth, S. Damjanovich, G. Panyi, T.A. Waldmann, A. Bodnár, and G. Vámosi. (2018). Membrane Potential Distinctly Modulates Mobility and Signaling of IL-2 and IL-15 Receptors in T Cells. Biophys. J. 114: 2473-2482.
Pauwels, E., N.R. Shewakramani, B. De Wijngaert, A. Camps, B. Provinciael, J. Stroobants, K.U. Kalies, E. Hartmann, P. Maes, K. Vermeire, and K. Das. (2023). Structural insights into TRAP association with ribosome-Sec61 complex and translocon inhibition by a CADA derivative. Sci Adv 9: eadf0797.
Sang, Y., C. Niu, J. Xu, T. Zhu, S. You, J. Wang, L. Zhang, X. Du, and H. Zhang. (2024). PI4KIIIβ-mediated Phosphoinositides Metabolism Regulates Function of the VTA Dopaminergic Neuron.s and Depression-like Behavior. J. Neurosci. [Epub: Ahead of Print]
Spangler, J.B., I. Moraga, J.L. Mendoza, and K.C. Garcia. (2015). Insights into cytokine-receptor interactions from cytokine engineering. Annu Rev Immunol 33: 139-167.
Tóthová, Z., M. Šemeláková, K. Bhide, M. Bhide, A. Kováč, P. Majerová, M. Kvaková, J. Štofilová, Z. Solárová, and P. Solár. (2023). Differentially Expressed Genes Induced by Erythropoietin Receptor Overexpression in Rat Mammary Adenocarcinoma RAMA 37-28 Cells. Int J Mol Sci 24:.
Wu, L.L., J.X. Zhou, Y.M. Jia, and H. Leng. (2023). Screening and bioinformatics analysis of senile osteoporosis genes based on GEO database. Eur Rev Med Pharmacol Sci 27: 4857-4864.